MNXR155076: CDP-diacylglycerol: myo-inositol 3-phosphatidyl transferase (20:5(5Z,8Z,11Z,14Z,17Z)/20:5(5Z,8Z,11Z,14Z,17Z))

Reaction: CDP-1,2-diacyl-sn-glycerol(20:5(5Z,8Z,11Z,14Z,17Z)/20:5(5Z,8Z,11Z,14Z,17Z)) + myo-inositol = Phosphatidylinositol(20:5(5Z,8Z,11Z,14Z,17Z)/20:5(5Z,8Z,11Z,14Z,17Z)) + CMP
Not balanced or not checked.
Compounds:
- CDP-1,2-diacyl-sn-glycerol(20:5(5Z,8Z,11Z,14Z,17Z)/20:5(5Z,8Z,11Z,14Z,17Z)) (MNXM1092666; biggM:cdp12dgr205n3)
- myo-inositol (MNXM1105941; chebi:17268), C6H12O6, charge 0, SMILES O[C@H]1[C@H](O)[C@@H](O)[C@H](O)[C@@H](O)[C@H]1O
- Phosphatidylinositol(20:5(5Z,8Z,11Z,14Z,17Z)/20:5(5Z,8Z,11Z,14Z,17Z)) (MNXM1093620; biggM:pail205n3)
- CMP (MNXM1103302; chebi:60377), C9H12N3O8P, charge -2, SMILES NC1=NC(=O)N([C@@H]2O[C@H](COP(=O)([O-])[O-])[C@@H](O)[C@H]2O)C=C1

The same reaction in each source database:
- BiGG CDIPT_EPA_EPA_c (CDP-diacylglycerol: myo-inositol 3-phosphatidyl transferase (20:5(5Z,8Z,11Z,14Z,17Z)/20:5(5Z,8Z,11Z,14Z,17Z))): CMP C9H12N3O8P + H+ + Phosphatidylinositol(20:5(5Z,8Z,11Z,14Z,17Z)/20:5(5Z,8Z,11Z,14Z,17Z)) = Myo-Inositol + CDP-1,2-diacyl-sn-glycerol(20:5(5Z,8Z,11Z,14Z,17Z)/20:5(5Z,8Z,11Z,14Z,17Z))
